Regulated entity: ITGA6
Type: protein
Organism: Homo sapiens
Identifier: P23229
Protein name: Integrin alpha-6

Curated causal relations that act on it:
1. PMP22 (Peripheral myelin protein 22) increases the expression of ITGA6 by transcriptional regulation (indirect).
  Evidence (PMID 21518455; Homo sapiens; Regulation): Peripheral myelin protein-22 (PMP22) modulates alpha 6 integrin expression in the human endometrium. Overexpression of PMP22 was sufficient to increase α6 integrin surface expression with a concominant increase in binding to the extracellular matrix laminin, while a reduction in PMP22 suppressed α6 integrin surface expression.